EC 1.14.14.18: heme oxygenase (biliverdin-producing) (BRENDA) (part 10 of 12)
Reaction: protoheme + 3 [reduced NADPH-hemoprotein reductase] + 3 O2 = Biliverdin + Fe2+ + CO + 3 [oxidized NADPH-hemoprotein reductase] + 3 H2O

Protein in Corynebacterium diphtheriae: studied in [Wilks 1998, Chu 1999, Wilks 2000, Matsui 2010]; hmuO (P71119) [Hirotsu 2004, Unno 2004, Matsui 2005]; Q54AI1 [Lai 2010, Unno 2012, Unno 2013]
Reaction and mechanism in Corynebacterium diphtheriae: protoheme + 3 [reduced NADPH-hemoprotein reductase] + 3 O2 = biliverdin + Fe2+ + CO + 3 [oxidized NADPH-hemoprotein reductase] + 3 H2O (a ferric hydroperoxide species must be an active intermediate in the first oxygenation step) [Chu 1999]; protoheme + 3 [reduced NADPH-hemoprotein reductase] + 3 O2 = biliverdin + Fe2+ + CO + 3 [oxidized NADPH-hemoprotein reductase] + 3 H2O (selective oxygenation at the alpha-meso carbon, model of active site) [Hirotsu 2004]; protoheme + 3 [reduced NADPH-hemoprotein reductase] + 3 O2 = biliverdin + Fe2+ + CO + 3 [oxidized NADPH-hemoprotein reductase] + 3 H2O (model of active site) [Unno 2004]; protoheme + 3 [reduced NADPH-hemoprotein reductase] + 3 O2 = biliverdin + Fe2+ + CO + 3 [oxidized NADPH-hemoprotein reductase] + 3 H2O (model of activation mechanism of Fe-OOH) [Matsui 2005]; protoheme + 3 [reduced NADPH-hemoprotein reductase] + 3 O2 = biliverdin + Fe2+ + CO + 3 [oxidized NADPH-hemoprotein reductase] + 3 H2O (a three-step mechanism, mechanism of the the third step, heme oxygenase enzymatic ring-opening mechanism of verdoheme, a process which maintains iron homeostasis, overview. Reaction mechanism for the FeOOH pathway and the FeHOOH pathway, and complete triplet-state mechanism, overview) [Lai 2010]; protoheme + 3 [reduced NADPH-hemoprotein reductase] + 3 O2 = biliverdin + Fe2+ + CO + 3 [oxidized NADPH-hemoprotein reductase] + 3 H2O (heme degradation by heme oxygenase proceeds through three successive steps of O2 activation. The first step is formation of alpha-meso-hydroxyheme from heme, second formation of verdoheme from alpha-meso-hydroxyheme, the third step is the ring opening of verdoheme. Only alpha-verdoheme with the O atom in its alpha position, and not beta-, gamma-, or delta-verdoheme, is converted to biliverdin. The third step, like the first, shows regiospecificity, the distal Asp plays an important role in this step, similar to the first. The substrate heme is sandwiched between two helices, termed the proximal and distal helices. Reaction mechanism, overview) [Unno 2012]
Natural substrates and products in Corynebacterium diphtheriae: heme + 3 AH2 + 3 O2 -> biliverdin + Fe2+ + CO + 3 A + 3 H2O (requires three oxidative reaction steps, via alpha-meso-hydroxy-heme and verdoheme, detailed overview) [Matsui 2010]; The first HO reaction step is the regiospecific hydroxylation of the porphyrin alpha-meso-carbon atom, the second is a rapid, spontaneous autooxidation of the reactive alpha-meso-hydroxyheme in which the HO enzyme does not play a critical role. The third reaction step is a major rate-determining step of HO catalysis to regulate the enzyme activity. HO catalysis is unique in that all three O2 activations are performed by the substrate itself, analysis of structural and biochemical properties of HO catalysis, especially its first and third oxygenation steps, overview. FeOOH verdoheme is the key intermediate of the ring-opening reaction, mechanism, overview. Critical functioning of the FeOOH species in HO heme self-oxidation and catalytic importance of the distal hydrogenbonding network in its unique O2 activation [Matsui 2010]; heme + 3 AH2 + 3 O2 -> biliverdin + Fe2+ + CO + 3 A + 3 H2O [Unno 2012]; protoheme + [reduced NADPH-hemoprotein reductase] + O2 -> biliverdin + Fe2+ + CO + [oxidized NADPH-hemoprotein reductase] + H2O [Unno 2013]
Substrates and products in Corynebacterium diphtheriae: heme + electron donor + O2 -> biliverdin + Fe2+ + CO + oxidized eletron donor + H2O (electron donor NADPH, reductase: human or E. coli NADPH-cytochrome P450 reductase or putidaredoxin/putidaredoxin reductase) [Wilks 1998]; heme + electron donor + O2 -> biliverdin + Fe2+ + CO + oxidized eletron donor + H2O (electron donor ascorbic acid) [Chu 1999]; structure-function relationship and analysis, overview [Matsui 2010]; heme + 3 AH2 + 3 O2 -> biliverdin + Fe2+ + CO + 3 A + 3 H2O (reaction intermediate verdoheme and the verdoheme-enzyme complex are gradually degraded in the presence of O2) [Unno 2012]
Inhibitors (-) in Corynebacterium diphtheriae: DTE (binding structure, overview) [Matsui 2010]; DTT (binding structure, overview) [Matsui 2010]; development of HO-specific inhibitors targeting the critical distal hydrogen bonding network, e.g. thiol compounds, overview. HmuO exhibits similar affinity for DTT, DTE, and thioglycerol in contrast to the mammalian enzyme, indicating no functionality of the noncoordinating thiol group in complex formation with this bacterial HO [Matsui 2010]; thioglycerol (binds weakly, shows high affinity to the mammalian HO) [Matsui 2010]; CO (the third reaction step is inhibited by CO) [Unno 2012]
Function in Corynebacterium diphtheriae: modulation of HO catalysis by ligands targeting the critical distal pocket structure, overview [Matsui 2010]; QM/MM calculations based on this crystal structure exploring the reaction mechanisms starting from the FeOOH-verdoheme and FeHOOH-verdoheme complexes, which mimic, respectively, the O2- and H2O2-supported degradations. The rate-determining step is the initial O-O bond breaking step, which is either homolytic, for FeHOOH-verdoheme, or coupled to electron and proton transfers, in FeOOH-verdoheme. The FeHOOH-verdoheme complex is more reactive than the FeOOH-verdoheme complex [Lai 2010]; evolution (HmuO and mammalian heme oxygenases are similar in their reaction mechanisms and structures) [Unno 2012]; malfunction (mutation of the distal Asp decreases the verdoheme ring opening activity) [Unno 2012]; heme oxygenase is an enzyme that catalyzes the regiospecific conversion of heme to biliverdin IXalpha, carbon monoxide, and free Fe(II). Heme degradation by heme oxygenase proceeds through three successive steps of O2 activation. The first step is formation of alpha-meso-hydroxyheme from heme, second formation of verdoheme from alpha-meso-hydroxyheme, the third step is the ring opening of verdoheme. Only alpha-verdoheme with the O atom in its alpha position, and not beta-, gamma-, or delta-verdoheme, is converted to biliverdin. The third step, like the first, shows regiospecificity, the distal Asp plays an important role in this step, similar to the first. The substrate heme is sandwiched between two helices, termed the proximal and distal helices [Unno 2012]
Variants in Corynebacterium diphtheriae: H20A (capable of NADPH dependent hydroxylation of heme to alpha-mesohydroxyheme in contrast to human H25A heme oxygenase-1 mutant, ability to catalyze the conversion of verdoheme to biliverdin is rescued by imidazole titration) [Wilks 2000]; D136A (reduced heme degradation activity, formation of ferryl heme) [Matsui 2005]; D136E (enzymic activity similar to wild-type) [Matsui 2005]; D136F (reduced heme degradation activity, formation of ferryl heme) [Matsui 2005]; D136N (enzymic activity similar to wild-type) [Matsui 2005]
Subunits in Corynebacterium diphtheriae: x * 25000, recombinant enzyme, SDS-PAGE [Wilks 1998]; x * 24000, SDS-PAGE, deduced from amino acid sequence [Chu 1999]; structure comparisons, overview [Unno 2012]
Molecular weight in Corynebacterium diphtheriae: 25000 Da (x * 25000, recombinant enzyme, SDS-PAGE) [Wilks 1998]; 24000 Da (x * 24000, SDS-PAGE, deduced from amino acid sequence) [Chu 1999]
Crystal structure in Corynebacterium diphtheriae: ferric and ferrous forms of the heme complex [Hirotsu 2004]; dioxygen bound form [Unno 2004]; wild-type and mutants D136E, D136N, D136A, D136F [Matsui 2005]; DTT-bound forms of ferric heme-HO-1 complexes, X-ray diffraction structure analysis of crystal structures with PDB IDSs I9T and 3I9U, resolution is 1.5 A [Matsui 2010]; azide-bound Fe(II)-verdoheme-HmuO, 30°C, a hanging drop vapor diffusion method, the reservoir solution containing 50 mM MES, pH 5.4, 2.3-2.5 M ammonium sulfate, 0.27 M sodium bromide, and 0.1% dioxane, X-ray diffraction structure determination and analysis at 3.0 A resolution [Lai 2010]; heme oxygenase HmuO in tertiary complex with reaction intermediate verdoheme and N3, X-ray diffraction structure determination and analysis at 1.7 resolution [Unno 2012]; hanging drop vapor diffusion method, free enzyme is crystallized by using 85 mM sodium cacodylate, pH 6.5, 25.5% (w/v) PEG8000, 170 mM sodium acetate, and 23.5% (v/v) glycerol, while substrate-bound enzyme is crystallized by using 50 mM MES, pH 6.1, 2.2 M ammonium sulfate, and 25% (w/v) sucrose, supplemented with 200 mM sodium ascorbate [Unno 2013]
Cloning in Corynebacterium diphtheriae: expression of wild-type and His-tagged enzyme in Escherichia coli [Wilks 1998]
Purification in Corynebacterium diphtheriae: recombinant wild-type and His-tagged enzyme, ion-exchange, gel filtration [Wilks 1998]; verdoheme-HmuO complex by anion exchange chromatography and gel filtration [Lai 2010]
Names used in Corynebacterium diphtheriae: HmuO [Matsui 2005, Matsui 2010, Lai 2010, Unno 2012, Unno 2013]; heme oxygenase [Unno 2013]

Protein in Gallus gallus: studied in [Schacter 1978, Bonkovsky 1990]
Natural substrates and products in Gallus gallus: heme + 2 NADPH + 2 H+ + 2 O2 -> biliverdin + Fe2+ + CO + 2 NADP+ + H2O (involved in heme metabolism) [Schacter 1978]
Substrates and products in Gallus gallus: heme + electron donor + O2 -> biliverdin + Fe2+ + CO + oxidized eletron donor + H2O (iron-protoporphyrin IX is the most active substrate, lower activity with: iron-mesoporphyrin IX, iron-deuteroheme IX, iron-coproheme I, alpha and beta chain of hemoglobin, poor substrates: oxyhemoglobin, carboxyhemoglobin, myoglobin) [Schacter 1978]; heme + electron donor + O2 -> biliverdin + Fe2+ + CO + oxidized eletron donor + H2O (porphyrins without chelated iron and metalloporphyrins other than iron porphyrins are not oxidized) [Schacter 1978]; methemoglobin + electron donor + O2 -> ? [Schacter 1978]; heme + 2 NADPH + 2 H+ + 2 O2 -> biliverdin + Fe2+ + CO + 2 NADP+ + H2O [Bonkovsky 1990]; heme + electron donor + O2 -> biliverdin + Fe2+ + CO + oxidized eletron donor + H2O (electron donor NADPH) [Bonkovsky 1990]
Inhibitors (-) in Gallus gallus: 1,10-phenanthroline (weak) [Schacter 1978]; 2,2'-dipyridyl (weak) [Schacter 1978]; 4-hydroxymercuribenzoate [Schacter 1978]; CO (strong inhibition) [Schacter 1978]; Co2+ (0.4 mM, significant inhibition) [Schacter 1978]; Cu2+ (0.2 mM, significant inhibition) [Schacter 1978]; cysteine [Schacter 1978]; EDTA (weak) [Schacter 1978]; KCN (strong inhibition) [Schacter 1978]; NaN3 (strong inhibition) [Schacter 1978]; Hg2+ [Bonkovsky 1990]; Porphyrins (metalloporphyrins, decreasing order of inhibition potency: Sn-mesoporphyrin, Sn-protoporphyrin, Zn-protoporphyrin, Mn-protoporphyrin, Co-protoporphyrin) [Bonkovsky 1990]
KM in Gallus gallus: 0.0038 mM for heme (in the absence of bovine serum albumin) [Bonkovsky 1990]; 0.005 mM for heme (in the presence of bovine serum albumin) [Bonkovsky 1990]; 0.0061 mM for NADPH [Bonkovsky 1990]
kcat in Gallus gallus: 0.32 s-1 for heme [Bonkovsky 1990]
Specific activity in Gallus gallus: assay procedure [Schacter 1978]; 0.433 µmol/min/mg [Bonkovsky 1990]
Localisation in Gallus gallus: microsome [Schacter 1978, Bonkovsky 1990]
Source tissue in Gallus gallus: brain [Schacter 1978]; heart [Schacter 1978]; kidney [Schacter 1978]; liver [Schacter 1978, Bonkovsky 1990]; lung [Schacter 1978]; macrophage (peritoneal, alveolar) [Schacter 1978]; marrow [Schacter 1978]; small intestine mucosa [Schacter 1978]; spleen [Schacter 1978]
Subunits in Gallus gallus: x * 33000, SDS-PAGE [Bonkovsky 1990]
Molecular weight in Gallus gallus: 33000 Da (x * 33000, SDS-PAGE) [Bonkovsky 1990]
pH optimum in Gallus gallus: 7.2-7.5 [Bonkovsky 1990]
pH range in Gallus gallus: 6.5-7.9 (pH 6.5: 63% activity, pH 7.9: 50% activity) [Bonkovsky 1990]
Temperature optimum in Gallus gallus: 37 °C (assay at) [Schacter 1978, Bonkovsky 1990]
Thermal stability in Gallus gallus: 4 °C (several hours) [Schacter 1978]
Purification in Gallus gallus: DEAE-Sephacel, carboxymethyl-cellulose, hydroxyapatite, Superose 6/12 [Bonkovsky 1990]

Protein in Sus scrofa: studied in [Schacter 1978, Yoshida 1978, Noguchi 1982]; enzyme induction by curcumin is dramatically reduced by decreasing the temperature from 37°C to 10°C, cells pretreated with curcumin at 37°C or during a programmed decrease in temperature exhibit increased resistance to oxidative stress-mediated injury [Balogun 2003]; HMOX1 (P32394) [Zhang 2017]
Natural substrates and products in Sus scrofa: heme + 2 NADPH + 2 H+ + 2 O2 -> biliverdin + Fe2+ + CO + 2 NADP+ + H2O (involved in heme metabolism) [Schacter 1978]; protoheme + [reduced NADPH-hemoprotein reductase] + H+ + O2 -> biliverdin-IX-alpha + CO + Fe2+ + [oxidized NADPH-hemoprotein reductase] + H2O [Noguchi 1982]
Substrates and products in Sus scrofa: heme + electron donor + O2 -> biliverdin + Fe2+ + CO + oxidized eletron donor + H2O (iron-protoporphyrin IX is the most active substrate, lower activity with: iron-mesoporphyrin IX, iron-deuteroheme IX, iron-coproheme I, alpha and beta chain of hemoglobin, poor substrates: oxyhemoglobin, carboxyhemoglobin, myoglobin) [Schacter 1978]; heme + electron donor + O2 -> biliverdin + Fe2+ + CO + oxidized eletron donor + H2O (porphyrins without chelated iron and metalloporphyrins other than iron porphyrins are not oxidized) [Schacter 1978]; methemoglobin + electron donor + O2 -> ? [Schacter 1978]
Inhibitors (-) in Sus scrofa: 1,10-phenanthroline (weak) [Schacter 1978]; 2,2'-dipyridyl (weak) [Schacter 1978]; 4-hydroxymercuribenzoate [Schacter 1978]; CO (strong inhibition) [Schacter 1978]; Co2+ (0.4 mM, significant inhibition) [Schacter 1978]; Cu2+ (0.2 mM, significant inhibition) [Schacter 1978]; cysteine [Schacter 1978]; EDTA (weak) [Schacter 1978]; KCN (strong inhibition) [Schacter 1978]; NaN3 (strong inhibition) [Schacter 1978]
Specific activity in Sus scrofa: assay procedure [Schacter 1978]; 0.000175 µmol/min/mg (spleen enzyme) [Yoshida 1978]
Localisation in Sus scrofa: microsome [Schacter 1978, Yoshida 1978, Noguchi 1982]
Source tissue in Sus scrofa: brain [Schacter 1978]; heart [Schacter 1978]; kidney [Schacter 1978]; liver [Schacter 1978]; lung [Schacter 1978]; macrophage (peritoneal, alveolar) [Schacter 1978]; marrow [Schacter 1978]; small intestine mucosa [Schacter 1978]; spleen [Schacter 1978, Yoshida 1978, Noguchi 1982]; kidney (renal epithelial cell culture) [Balogun 2003]
Subunits in Sus scrofa: x * 32000, SDS-PAGE [Yoshida 1978]
Molecular weight in Sus scrofa: 200000 Da (gel filtration) [Schacter 1978]; 32000 Da (x * 32000, SDS-PAGE) [Yoshida 1978]; 150000 Da (gel filtration) [Yoshida 1978]
Temperature optimum in Sus scrofa: 37 °C (assay at) [Schacter 1978]
Thermal stability in Sus scrofa: 4 °C (several hours) [Schacter 1978]
Purification in Sus scrofa: ammonium sulfate, DEAE-cellulose, hydroxyapatite, Sephadex G-200 [Yoshida 1978]
Application in Sus scrofa: medicine (cells pretreated with curcumin at 37°C or during a programmed decrease in temperature exhibit increased resistance to oxidative stress-mediated injury, feasibility of modulating HO-1 expression during hydpothermic storage to confer tissues a better protection against damages characteristic of organ transplantation) [Balogun 2003]; medicine (activity of heme oxygenase-1 interferes with porcine reproductive and respiratory syndrome virus PRRSV replication. The host cell antiviral effect depends on a heme oxygenase-1-biliverdin/bilrubin-nitric oxide-cGMP/PKG cascade) [Zhang 2017]
Names used in Sus scrofa: heme oxygenase [Noguchi 1982]

Protein in Oryctolagus cuniculus: studied in [Schacter 1978]; 2 isoforms: heme oxygenase-1, inducible, heme oxygenase-2, constitutive [Trakshel 1989]
Natural substrates and products in Oryctolagus cuniculus: heme + 2 NADPH + 2 H+ + 2 O2 -> biliverdin + Fe2+ + CO + 2 NADP+ + H2O (involved in heme metabolism) [Schacter 1978]
Substrates and products in Oryctolagus cuniculus: heme + electron donor + O2 -> biliverdin + Fe2+ + CO + oxidized eletron donor + H2O (iron-protoporphyrin IX is the most active substrate, lower activity with: iron-mesoporphyrin IX, iron-deuteroheme IX, iron-coproheme I, alpha and beta chain of hemoglobin, poor substrates: oxyhemoglobin, carboxyhemoglobin, myoglobin) [Schacter 1978]; heme + electron donor + O2 -> biliverdin + Fe2+ + CO + oxidized eletron donor + H2O (porphyrins without chelated iron and metalloporphyrins other than iron porphyrins are not oxidized) [Schacter 1978]; methemoglobin + electron donor + O2 -> ? [Schacter 1978]
Inhibitors (-) in Oryctolagus cuniculus: 1,10-phenanthroline (weak) [Schacter 1978]; 2,2'-dipyridyl (weak) [Schacter 1978]; 4-hydroxymercuribenzoate [Schacter 1978]; CO (strong inhibition) [Schacter 1978]; Co2+ (0.4 mM, significant inhibition) [Schacter 1978]; Cu2+ (0.2 mM, significant inhibition) [Schacter 1978]; cysteine [Schacter 1978]; EDTA (weak) [Schacter 1978]; KCN (strong inhibition) [Schacter 1978]; NaN3 (strong inhibition) [Schacter 1978]
Specific activity in Oryctolagus cuniculus: assay procedure [Schacter 1978]; 0.0064 µmol/min/mg (testis heme oxygenase-2, partialy purified) [Trakshel 1989]; 0.138 µmol/min/mg (liver heme oxygenase-1) [Trakshel 1989]
Localisation in Oryctolagus cuniculus: microsome [Schacter 1978]
Source tissue in Oryctolagus cuniculus: brain [Schacter 1978]; heart [Schacter 1978]; kidney [Schacter 1978]; liver [Schacter 1978, Trakshel 1989]; lung [Schacter 1978]; macrophage (peritoneal, alveolar) [Schacter 1978]; marrow [Schacter 1978]; small intestine mucosa [Schacter 1978]; spleen [Schacter 1978]; testis [Trakshel 1989]
Subunits in Oryctolagus cuniculus: x * 36000, heme oxygenase-2, SDS-PAGE [Trakshel 1989]; x * 42000, heme oxygenase-2, SDS-PAGE [Trakshel 1989]; x * 30700, liver heme oxygenase-1, SDS-PAGE [Trakshel 1989]
Molecular weight in Oryctolagus cuniculus: 30700 Da (x * 30700, liver heme oxygenase-1, SDS-PAGE) [Trakshel 1989]; 36000 Da (x * 36000, heme oxygenase-2, SDS-PAGE) [Trakshel 1989]; 42000 Da (x * 42000, heme oxygenase-2, SDS-PAGE) [Trakshel 1989]
Temperature optimum in Oryctolagus cuniculus: 37 °C (assay at) [Schacter 1978]
Thermal stability in Oryctolagus cuniculus: 4 °C (several hours) [Schacter 1978]; 50 °C (10 min, 80% loss of liver heme oxygenase-1 and testis heme oxygenase 2 activity) [Trakshel 1989]

Protein in Neisseria meningitidis: studied in [Schuller 2001, Friedman 2003, Liu 2006, Liu 2005, Ma 2006, Furci 2007, Peng 2011, Peng 2012]
Reaction and mechanism in Neisseria meningitidis: protoheme + 3 [reduced NADPH-hemoprotein reductase] + 3 O2 = biliverdin + Fe2+ + CO + 3 [oxidized NADPH-hemoprotein reductase] + 3 H2O (heme degradation by heme oxygenase proceeds through three successive steps of O2 activation. The first step is formation of alpha-meso-hydroxyheme from from heme, second formation of verdoheme from alpha-meso-hydroxyheme, the third step is the ring opening of alpha-verdoheme to alpha-biliverdin, overview) [Peng 2011]
Natural substrates and products in Neisseria meningitidis: heme + AH2 + O2 -> biliverdin + Fe2+ + CO + A + H2O [Furci 2007]; heme + 3 AH2 + 3 O2 -> biliverdin + Fe2+ + CO + 3 A + 3 H2O [Peng 2012]
Substrates and products in Neisseria meningitidis: heme + electron donor + O2 -> biliverdin + Fe2+ + CO + oxidized eletron donor + H2O [Liu 2005, Ma 2006]; heme + 3 reduced ascorbate + 3 O2 -> biliverdin + Fe2+ + CO + 3 oxidized ascorbate + 3 H2O [Peng 2012]
Cofactors in Neisseria meningitidis: heme [Ma 2006]; ascorbate [Peng 2012]
Metals and ions in Neisseria meningitidis: Fe2+ (essential requirement) [Furci 2007]
Activators (+) in Neisseria meningitidis: propionate (the enzyme requires only a single propionate interacting with the buried terminus of Lys16 to exhibit full activity, and it tolerates the existence of a propionate at the exposed 8-position) [Peng 2012]
Inhibitors (-) in Neisseria meningitidis: (2E)-2-[4-(dimethylamino)benzylidene]hydrazinecarboximidamide (binding affinity 0.0229 mM, inhibition of biliverdin production in Escherichia coli expressing the enzyme) [Furci 2007]; (2E)-2-[[4-(dimethylamino)phenyl]methylidene]hydrazinecarboximidamide (binding affinity is 0.0229 mM, complete inhibition) [Furci 2007]; (2Z)-4-[(4-anilinophenyl)amino]-4-oxobut-2-enoic acid (binding affinity 0.0156 mM, inhibition of biliverdin production in Escherichia coli expressing the enzyme) [Furci 2007]; (2Z)-N'-[(1Z)-pyridin-3-ylmethylene]-2-(pyridin-3-ylmethylene)hydrazinecarboximidohydrazide (binding affinity 0.0122 mM, inhibition of biliverdin production in Escherichia coli expressing the enzyme) [Furci 2007]; (2Z)-N'-[(1Z)-pyridin-3-ylmethylidene]-2-(pyridin-3-ylmethylidene)hydrazinecarboximidohydrazide (binding affinity is 0.0122 mM, complete inhibition) [Furci 2007]; 1-(2,4-dinitrophenyl)methanamine (binding affinity 0.239 mM) [Furci 2007]; 2-(4-chlorophenyl)-N'-[(1E)-1H-indol-3-ylmethylidene]acetohydrazide (binding affinity is 0.0141 mM, complete inhibition) [Furci 2007]; 2-(4-chlorophenyl)-N'-[(1Z)-1H-inden-3-ylmethylene]acetohydrazide (binding affinity 0.0141 mM, inhibition of biliverdin production in Escherichia coli expressing the enzyme) [Furci 2007]; 4-oxo-4-[[4-(phenylamino)phenyl]amino]butanoic acid (binding affinity is 0.0156 mM, complete inhibition) [Furci 2007]; 4-[(2-hydroxyphenyl)amino]naphthalene-1,2-dione (binding affinity is 0.0288 mM, partial inhibition) [Furci 2007]; N'-(pyridin-4-ylcarbonyl)pyridine-4-carbohydrazide (binding affinity is 0.0335 mM, partial inhibition) [Furci 2007]; N-(4-imidazo[1,2-a]pyridin-2-ylphenyl)-2-nitrobenzamide (binding affinity is 0.0209 mM, complete inhibition) [Furci 2007]; N-(4-imidazo[1,2-a]pyridin-2-ylphenyl)-3-nitrobenzamide (binding affinity 0.0209 mM, inhibition of biliverdin production in Escherichia coli expressing the enzyme) [Furci 2007]; azide [Peng 2011]; cyanide [Peng 2011]; azide (binding structure, NMR analysis, overview) [Peng 2012]; cyanide (binding structure, NMR analysis, overview) [Peng 2012]
Function in Neisseria meningitidis: the enzyme shows substrate-protein, specifically pyrrole-I/II-helix-2, peripheral interactions. The enzyme's C-terminus interacts with substrate in solution, interaction of the C-terminus with the active site destabilizes the crystallographic protohemin orientation, which is consistent with optimizing the His207-Asp27 H-bond, active site stress for product release, NMR analysis of wild-type and mutant enzymes, overview. Thermodynamics of substrate orientational isomerism are mapped for substrates with individual vinyl to methyl to hydrogen substitutions and with enzyme C-terminal deletions. Replacing bulky vinyls with hydrogens results in a 180 degree rotation of substrate about the alpha,gamma-meso axis in the active site [Peng 2011]; analysis of enzyme-protohemin substrate variant complexes and of enzyme-propionate substrate complexes by NMR, active site structure, overview. The enzyme's C-terminal fragment interacts with the active site of the enzyme. The C-terminal dipeptide Arg208-His209 cleaves spontaneously. Stronger hydrophobic contacts between pyrroles A and B with the enzyme contribute more substantially to the substrate binding free energy than in mammalian HOs, liberating one propionate to stabilize the C-terminus [Peng 2012]
Variants in Neisseria meningitidis: C-terminal truncation of the enzyme, e.g. by sequential deletion of three residues, His207, Arg208, His209. Deleting His209 minimally perturbs the interaction of the C-terminus, but deletion of Arg208 completely abolishes it [Peng 2011]
Molecular weight in Neisseria meningitidis: 23450 Da (MALDI-TOF) [Liu 2006]
Crystal structure in Neisseria meningitidis: crystal structure at 1.5 A resolution, comparison with heme oxygenase-1 from mammalian sources [Schuller 2001]; in Fe(II), Fe(II)-CO and Fe(II)-NO state [Friedman 2003]
Purification in Neisseria meningitidis: Sephadex G25 gel filtration [Liu 2006]
Application in Neisseria meningitidis: drug development (the enzyme is a potential therapeutic target for antimicrobial drug development, computer-aided drug design and screening, overview) [Furci 2007]
Names used in Neisseria meningitidis: HemO [Liu 2006]; HO [Liu 2006, Liu 2005, Ma 2006]
Organism in Neisseria meningitidis: pathogenic bacteria [Schuller 2001]

Protein in Arabidopsis thaliana: studied in [Gisk 2010a, Gisk 2010b]
Substrates and products in Arabidopsis thaliana: heme + ferredoxin + O2 -> biliverdin IXalpha + Fe2+ + CO + A + H2O (HY1, HO3, and HO4) [Gisk 2010a]; gamma-CH-Fe(cor) + 3 AH2 + 3 O2 -> ? (the regioisomeric iron corrole is an artificial, not-natural substrate, the enzymatic cleavage happens selectively at the unexpected bipyrrolic position and yields a biomimetic biliverdin-like product. The enzymatic corrole ring opening is selective for this corrole regioisomer and for plant-type heme oxygenase, mechanism, overview) [Gisk 2010b]
Cofactors in Arabidopsis thaliana: heme [Gisk 2010a]; NADPH [Gisk 2010a]
Activators (+) in Arabidopsis thaliana: ascorbate (addition of a second electron donor like ascorbate leads to 10times faster heme conversion) [Gisk 2010a]; heme turnover is promoted by light when spinach thylakoids are present [Gisk 2010a]
KM in Arabidopsis thaliana: 0.0027 mM for heme (HO3, without ascorbate) [Gisk 2010a]; 0.0057 mM for heme (HO4, without ascorbate) [Gisk 2010a]
Function in Arabidopsis thaliana: physiological function (heme oxygenases are widely distributed enzymes involved in the oxidative cleavage of the heme macrocycle that yields the open-chain tetrapyrrole biliverdin IX, CO, and iron) [Gisk 2010b]
Localisation in Arabidopsis thaliana: chloroplast (HY1, HO3, and HO4 are present as the processed mature protein in the plastid compartment) [Gisk 2010a]; no mitochondrial localization of HY1, HO3, and HO4 [Gisk 2010a]
Subunits in Arabidopsis thaliana: monomer (1 * 27000, HY1, SDS-PAGE. HY1, HO3 and HO4, gel filtration) [Gisk 2010a]
Molecular weight in Arabidopsis thaliana: 27000 Da (1 * 27000, HY1, SDS-PAGE. HY1, HO3 and HO4, gel filtration) [Gisk 2010a]
pH optimum in Arabidopsis thaliana: 7 (HO3) [Gisk 2010a]; 7.25 (HY1 and HO4) [Gisk 2010a]
Temperature range in Arabidopsis thaliana: 10-45 °C [Gisk 2010a]
Storage in Arabidopsis thaliana: 0°C, 100 mM potassium phosphate buffer, pH 7.2, 4 days [Gisk 2010a]
Cloning in Arabidopsis thaliana: HY1, HO3, and HO4 expressed without their predicted chloroplast transit peptides either using a tac promoter-driven N-terminal GST fusion expression system (HY1) or the pET vector system (HO3, HO4) using a T7-promoter and a His-tag fusion. Plasmids pGEX-mHY1, pET24a-mHO3 and pET24a-mHO4 expressed in Escherichia coli BL21 (DE3). Fluorescent protein expression in Nicotiana benthamiana by using Agrobacterium tumefaciens C58C1 pGV2260 [Gisk 2010a]
Purification in Arabidopsis thaliana: HY1, HO3, and HO4. HO3 and HO4 purified by cobalt affinity chromatography, to over 90% purity [Gisk 2010a]
Names used in Arabidopsis thaliana: Ho3 [Gisk 2010a]; HO4 [Gisk 2010a]; HY1 (HO1) [Gisk 2010a]

References:
[Schacter 1978] Schacter, B.A. Assay of microsomal heme oxygenase in liver and spleen (1978), Methods Enzymol., 52, 367-372.
[Bonkovsky 1990] Bonkovsky, H.L.; Healy, J.F.; Pohl, J. Purification and characterization of heme oxygenase from chick liver. Comparison of the avian and mammalian enzymes (1990), Eur. J. Biochem., 189, 155-160.
[Yoshida 1978] Yoshida, T.; Kikuchi, G. Purification and properties of heme oxygenase from pig spleen microsomes (1978), J. Biol. Chem., 253, 4224-4229.
[Trakshel 1989] Trakshel, G.M.; Maines, M.D. Multiplicity of heme oxygenase isozymes. HO-1 and HO-2 are different molecular species in rat and rabbit (1989), J. Biol. Chem., 264, 1323-1328.
[Wilks 1998] Wilks, A.; Schmitt, M.P. Expression and characterization of a heme oxygenase (Hmu O) from Corynebacterium diphtheriae. Iron acquisition requires oxidative cleavage of the heme macrocyle (1998), J. Biol. Chem., 273, 837-841.
[Chu 1999] Chu, G.C.; Katakura, K.; Zhang, X.; Yoshida, T.; Ikeda-Saito, M. Heme degradation as catalyzed by a recombinant bacterial heme oxygenase (Hmu O) from Corynebacterium diphtheriae (1999), J. Biol. Chem., 274, 21319-21325.
[Wilks 2000] Wilks, A.; Moenne-Loccoz, P. Identification of the proximal ligand His-20 in heme oxygenase (Hmu O) from Corynebacterium diphtheriae. Oxidative cleavage of the heme macrocycle does not require the proximal histidine (2000), J. Biol. Chem., 275, 11686-11692.
[Schuller 2001] Schuller, D.J.; Zhu, W.; Stojiljkovic, I.; Wilks, A.; Poulos, T.L. Crystal structure of heme oxygenase from the gram-negative pathogen Neisseria meningitidis and a comparison with mammalian heme oxygenase-1 (2001), Biochemistry, 40, 11552-11558.
[Balogun 2003] Balogun, E.; Foresti, R.; Green, C.J.; Motterlini, R. Changes in temperature modulate heme oxygenase-1 induction by curcumin in renal epithelial cells (2003), Biochem. Biophys. Res. Commun., 308, 950-955.
[Friedman 2003] Friedman, J.; Lad, L.; Deshmukh, R.; Li, H.; Wilks, A.; Poulos, T.L. Crystal structures of the NO- and CO-bound heme oxygenase from Neisseriae meningitidis. Implications for O2 activation (2003), J. Biol. Chem., 278, 34654-34659.
[Hirotsu 2004] Hirotsu, S.; Chu, G.C.; Unno, M.; Lee, D.S.; Yoshida, T.; Park, S.Y.; Shiro, Y.; Ikeda-Saito, M. The crystal structures of the ferric and ferrous forms of the heme complex of HmuO, a heme oxygenase of Corynebacterium diphtheriae (2004), J. Biol. Chem., 279, 11937-11947.
[Unno 2004] Unno, M.; Matsui, T.; Chu, G.C.; Couture, M.; Yoshida, T.; Rousseau, D.L.; Olson, J.S.; Ikeda-Saito, M. Crystal structure of the dioxygen-bound heme oxygenase from Corynebacterium diphtheriae: implications for heme oxygenase function (2004), J. Biol. Chem., 279, 21055-21061.
[Matsui 2005] Matsui, T.; Furukawa, M.; Unno, M.; Tomita, T.; Ikeda-Saito, M. Roles of distal Asp in heme oxygenase from Corynebacterium diphtheriae, HmuO: A water-driven oxygen activation mechanism (2005), J. Biol. Chem., 280, 2981-2989.
[Liu 2006] Liu, Y.; Ma, L.H.; Zhang, X.; Yoshida, T.; Satterlee, J.D.; La Mar, G.N. Characterization of the spontaneous "aging" of the heme oxygenase from the pathological bacterium Neisseria meningitidis via cleavage of the C-terminus in contact with the substrate. Implications for functional studies and the crystal structure (2006), Biochemistry, 45, 3875-3886.
[Liu 2005] Liu, Y.; Zhang, X.; Yoshida, T.; La Mar, G.N. Solution 1H NMR characterization of the distal H-bond network and the effective axial field in the resting-state, high-spin ferric, substrate-bound complex of heme oxygenase from N. meningitidis (2005), J. Am. Chem. Soc., 127, 6409-6422.
[Ma 2006] Ma, L.H.; Liu, Y.; Zhang, X.; Yoshida, T.; Langry, K.C.; Smith, K.M.; La Mar, G.N. Modulation of the axial water hydrogen-bonding properties by chemical modification of the substrate in resting state, substrate-bound heme oxygenase from Neisseria meningitidis; coupling to the distal H-bond network via ordered water molecules (2006), J. Am. Chem. Soc., 128, 6391-6399.
[Furci 2007] Furci, L.M.; Lopes, P.; Eakanunkul, S.; Zhong, S.; MacKerell, A.D.; Wilks, A. Inhibition of the bacterial heme oxygenases from Pseudomonas aeruginosa and Neisseria meningitidis: novel antimicrobial targets (2007), J. Med. Chem., 50, 3804-3813.
[Gisk 2010a] Gisk, B.; Yasui, Y.; Kohchi, T.; Frankenberg-Dinkel, N. Characterization of the heme oxygenase protein family in Arabidopsis thaliana reveals a diversity of functions (2010), Biochem. J., 425, 425-434.
[Gisk 2010b] Gisk, B.; Bregier, F.; Krueger, R.A.; Broering, M.; Frankenberg-Dinkel, N. Enzymatic ring opening of an iron corrole by plant-type heme oxygenases: unexpected substrate and protein selectivities (2010), Biochemistry, 49, 10042-10044.
[Matsui 2010] Matsui, T.; Iwasaki, M.; Sugiyama, R.; Unno, M.; Ikeda-Saito, M. Dioxygen activation for the self-degradation of heme: reaction mechanism and regulation of heme oxygenase (2010), Inorg. Chem., 49, 3602-3609.
[Lai 2010] Lai, W.; Chen, H.; Matsui, T.; Omori, K.; Unno, M.; Ikeda-Saito, M.; Shaik, S. Enzymatic ring-opening mechanism of verdoheme by the heme oxygenase: a combined X-ray crystallography and QM/MM study (2010), J. Am. Chem. Soc., 132, 12960-12970.
[Peng 2011] Peng, D.; Satterlee, J.D.; Ma, L.H.; Dallas, J.L.; Smith, K.M.; Zhang, X.; Sato, M.; La Mar, G.N. Influence of substrate modification and C-terminal truncation on the active site structure of substrate-bound heme oxygenase from Neisseriae meningitidis. A 1H NMR study (2011), Biochemistry, 50, 8823-8833.
[Peng 2012] Peng, D.; Ma, L.H.; Smith, K.M.; Zhang, X.; Sato, M.; La Mar, G.N. Role of propionates in substrate binding to heme oxygenase from Neisseria meningitidis: a nuclear magnetic resonance study (2012), Biochemistry, 51, 7054-7063.
[Unno 2012] Unno, M.; Matsui, T.; Ikeda-Saito, M. Crystallographic studies of heme oxygenase complexed with an unstable reaction intermediate, verdoheme (2012), J. Inorg. Biochem., 113, 102-109.
[Unno 2013] Unno, M.; Ardevol, A.; Rovira, C.; Ikeda-Saito, M. Structures of the substrate-free and product-bound forms of HmuO, a heme oxygenase from corynebacterium diphtheriae: x-ray crystallography and molecular dynamics investigation (2013), J. Biol. Chem., 288, 34443-34458.
[Noguchi 1982] Noguchi, M.; Yoshida, T.; Kikuchi, G. Identification of the product of heme degradation catalyzed by the heme oxygenase system as biliverdin IXalpha by reversed-phase high-performance liquid chromatography (1982), J. Biochem., 91, 1479-1483 .
[Zhang 2017] Zhang, A.; Duan, H.; Li, N.; Zhao, L.; Pu, F.; Huang, B.; Wu, C.; Nan, Y.; Du, T.; Mu, Y.; Zhao, Q.; Sun, Y.; Zhang, G.; Hiscox, J.A.; Zhou, E.M.; Xiao, S. Heme oxygenase-1 metabolite biliverdin, not iron, inhibits porcine reproductive and respiratory syndrome virus replication (2017), Free Radic. Biol. Med., 102, 149-161 .